Reaction: UDPglucuronate <-> CO2 + UDPapiose (SABIO-RK)

Lemna minor: carboxy-lyases (EC 4.1.1). Source: Uridine diphosphate D-glucuronic acid cyclase and uridine diphosphate D-glucuronic acid carboxy-lyase I from Lemna minor. Purification, characterization, and separation from uridine diphosphate D-glucuronic acid carboxy-lyase II (PMID 240327).
  - UDPglucuronate => CO2 + UDPapiose; pH 7.7, 25 °C; Km(UDPglucuronate) 9.8e-06 M, concentration(UDPglucuronate) 0 to 0.0001044 M